EC 1.14.13.70: sterol 14alpha-demethylase (BRENDA)
Synonyms: 14-alpha sterol demethylase, 14-demethylase, 14alpha-demethylase, 14alpha-lanosterol demethylase, 14alpha-methylsterol 14alpha-demethylase, 14alpha-sterol demethylase, 14DM, AF_14DM, C- I4 demethylase, CACYP51, CA_14DM, CYP51, Cyp51A, CYP51A1, CYP51Ap, CYP51B, CYP51b1, CYP51Bp, CYP51F1, CYP51G1, CYPL1, cytochrome CYP51, cytochrome P 450 CYP51, cytochrome P-450 lanosterol 14alpha-demethylase, cytochrome P-450-dependent 14alpha-sterol demethylase, cytochrome P-450-dependent obtusifoliol 14alpha-demethylase, cytochrome P-450/14DM, cytochrome P-45014DM, cytochrome P450 14alpha-demethylase, cytochrome P450 14DM, cytochrome P450 51, cytochrome P450 CYP51, cytochrome P450 lanosterol 14alpha-demethylase, cytochrome P450 sterol 14alpha-demethylase, cytochrome-P450 14alpha-demethylase, demethylase, methylsterol 14alpha-, eburicol 14 alpha-demethylase, eburicol 14alpha-demethylase, Erg11p, lanosterol 14 alpha-demethylase, lanosterol 14-alpha demethylase, lanosterol 14-demethylase, lanosterol 14alpha-demethylase, lanosterol 14alpha-methyldemethylase, lanosterol C-14 demethylase, lanosterol demethylase, lanosterol-14alpha-demethylase, LDM, methylsterol 14alpha-demethylase (P 450 CYP51), More, Obtusifoliol 14-alpha demethylase, obtusifoliol 14-demethylase, obtusifoliol 14alpha-demethylase, obtusifoliol-metabolizing 14alpha-demethylase, obtusufoliol 14-demethylase, P 450 lanosterol C-14 demethylase, P-450 lanosterol demethylase, P-45014DM, P-45014DM-containing monooxygenase system, P-450OBT 14DM, P450 14alpha-lanosterol demethylases A, P450 14alpha-lanosterol demethylases B, P450(14DM), P450-14DM, P450-L1A1, P45014DM, PCERG11, rLDM, sterol 14-alpha demethylase, sterol 14-demethylase, sterol 14-demethylase P450, sterol 14alpha-demethylase, sterol 14alpha-demethylase (CYP51), sterol 14alpha-demethylase cytochrome P 450, sterol 14alpha-demethylase P450, sterol C14 demethylase, sterol C14-demethylase, sterol demethylase P450, sterol-14alpha-demethylase, TC14DM